# JAK1 (Janus kinase 1)

Organism: Homo sapiens
Source: Phospho.ELM

Substrates and sites (4):
- ENSP00000352232: Y439; Y494
- IFNGR1 (interferon gamma receptor 1): Y457
- STAT1 (signal transducer and activator of transcription 1): Y701
- TYK2 (tyrosine kinase 2): Y1055; Y1054
